RHEA:54340: 1,2-di-(9Z-hexadecenoyl)-sn-glycerol + CDP-ethanolamine = 1,2-di-(9Z-hexadecenoyl)-sn-glycero-3-phosphoethanolamine + CMP + H(+)

Participants:
- 1,2-di-(9Z-hexadecenoyl)-sn-glycerol [1,2-di-palmitoleoyl-2-sn-glycerol]: CHEBI:84417; formula C35H64O5, charge 0; SMILES CCCCCC/C=C\CCCCCCCC(=O)OC[C@H](CO)OC(=O)CCCCCCC/C=C\CCCCCC
- CDP-ethanolamine [CDP-ethanolamine(1−)]: CHEBI:57876; formula C11H19N4O11P2, charge -1; SMILES Nc1ccn([C@@H]2O[C@H](COP(=O)([O-])OP(=O)([O-])OCC[NH3+])[C@@H](O)[C@H]2O)c(=O)n1
- 1,2-di-(9Z-hexadecenoyl)-sn-glycero-3-phosphoethanolamine [1,2-di-[(9Z)-hexadecenoyl]-sn-glycero-3-phosphoethanolamine zwitterion]: CHEBI:138145; formula C37H70NO8P, charge 0; SMILES CCCCCC/C=C\CCCCCCCC(=O)OC[C@H](COP(=O)([O-])OCC[NH3+])OC(=O)CCCCCCC/C=C\CCCCCC
- CMP [cytidine 5'-monophosphate(2−)]: CHEBI:60377; formula C9H12N3O8P, charge -2; SMILES Nc1ccn([C@@H]2O[C@H](COP(=O)([O-])[O-])[C@@H](O)[C@H]2O)c(=O)n1
- H(+) [hydron]: CHEBI:15378; formula H, charge 1; SMILES [H+]
Reaction SMILES (left to right): CCCCCC/C=C\CCCCCCCC(=O)OC[C@H](CO)OC(=O)CCCCCCC/C=C\CCCCCC.NC1=NC(=O)N([C@@H]2O[C@H](COP(=O)([O-])OP(=O)([O-])OCC[NH3+])[C@@H](O)[C@H]2O)C=C1>>CCCCCC/C=C\CCCCCCCC(=O)OC[C@H](COP(=O)([O-])OCC[NH3+])OC(=O)CCCCCCC/C=C\CCCCCC.NC1=NC(=O)N([C@@H]2O[C@H](COP(=O)([O-])[O-])[C@@H](O)[C@H]2O)C=C1.[H+]
Status: approved, chemically balanced.
Gene Ontology function: GO:0004307 ethanolaminephosphotransferase activity
Specific form of: CDP-ethanolamine + a 1,2-diacyl-sn-glycerol = a 1,2-diacyl-sn-glycero-3-phosphoethanolamine + CMP + H(+) (RHEA:32943)

Enzymes curated in Swiss-Prot (6 proteins, 6 organisms):
- Homo sapiens (Human): CEPT1, Choline/ethanolaminephosphotransferase 1 (Q9Y6K0; physiological direction left-to-right; experimental; PMID:10191259)
- Gallus gallus (Chicken): CEPT1, Choline/ethanolaminephosphotransferase 1 (Q5ZKD1; physiological direction left-to-right; by similarity)
- Mus musculus (Mouse): Cept1, Choline/ethanolaminephosphotransferase 1 (Q8BGS7; physiological direction left-to-right; by similarity)
- Rattus norvegicus (Rat): Cept1, Choline/ethanolaminephosphotransferase 1 (Q6AXM5; physiological direction left-to-right; by similarity)
- Xenopus laevis (African clawed frog): cept1, Choline/ethanolaminephosphotransferase 1 (Q7ZYQ3; physiological direction left-to-right; by similarity)
- Xenopus tropicalis (Western clawed frog) (Silurana tropicalis): cept1, Choline/ethanolaminephosphotransferase 1 (Q28H54; physiological direction left-to-right; by similarity)

Literature: PMID:10191259
